Reaction: Bmp1-L-proline + 2 an oxidized electron-transfer flavoprotein = Bmp1-pyrrole-2-carboxylate + 2 a reduced electron-transfer flavoprotein
Not balanced or not checked.
Compounds:
- Bmp1-L-proline (MNXM1091420; seedM:cpd36616), C19H34N4O9PS*2, charge 1, SMILES [*][NH2+][C@@H](COP(=O)([O-])OCC(C)(C)[C@@H](O)C(=O)NCCC(=O)NCCSC(=O)[C@@H]1CCC[NH2+]1)C([*])=O
- an oxidized electron-transfer flavoprotein (MNXM53428; metacycM:ETF-Oxidized), C13H10N4O2*, charge -1, SMILES [*]CN1C2=CC(C)=C(C)C=C2N=C2C(=O)[N-]C(=O)N=C21
- Bmp1-pyrrole-2-carboxylate (MNXM1101105; seedM:cpd36872), C19H29N4O9PS*2, charge 0, SMILES [*][NH2+][C@@H](COP(=O)([O-])OCC(C)(C)[C@@H](O)C(=O)NCCC(=O)NCCSC(=O)C1=CC=CN1)C([*])=O
- a reduced electron-transfer flavoprotein (MNXM2229; metacycM:ETF-Reduced), C13H13N4O2*, charge 0, SMILES [*]CN1C2=C(C=C(C)C(C)=C2)NC2=C1NC(=O)NC2=O

The same reaction in each source database:
- ModelSEED: H+ + 2 ETF-Oxidized + Bmp1-L-proline = 2 ETF-Reduced + Bmp1-pyrrole-2-carboxylate

Names: L-prolyl-[peptidyl-carrier protein] dehydrogenase
EC numbers: 1.3.8.14 (L-prolyl-[peptidyl-carrier protein] dehydrogenase)
Source identifiers: ModelSEED rxn41746
MetaNetX MNXR184230
